RPL13B (SGD:S000004750)
GO-CAM causal activity model. Organism: Saccharomyces cerevisiae S288C.

Annotated activities:
- RPL13B acts in macroautophagy [PMID 19793921]
- RPL13B acts in cytoplasmic translation [PMID 11983894]
- RPL13B has structural constituent of ribosome [PMID 11983894]
Other statements:
- RPL13B (part of cytosolic large ribosomal subunit) [PMID 11983894]